Lysine metabolism

Organism: Plasmodium falciparum 3D7
Source: Malaria Parasite Metabolic Pathways (MPMP)

Category: Biochemistry > Amino acid metabolism

Roles in the map and the genes that fill them:
- Lysine decarboxylase (EC 4.1.1.18): PF3D7_0405700 (lysine decarboxylase, putative); PF3D7_0413700 (lysine decarboxylase-like protein, putative)
- Lysine-tRNA ligase (EC 6.1.1.6): PF3D7_1350100 (lysine--tRNA ligase); PF3D7_1416800 (lysine--tRNA ligase, putative)
- Saccharopine dehydrogenase (EC 1.5.1.7): PF3D7_0219100 (saccharopine dehydrogenase, putative)
- tRNA(Lys): PF3D7_0707000 (tRNA Lysine); PF3D7_0707100 (tRNA Lysine)
